propiverine
Rattus norvegicus, Comparative Toxicogenomics Database, MeSH C015586

Propiverine binds to protein:
- Acly, Acox3, Adhfe1, Adk, Agxt2, Ahcy, Akr1d1, Akr7a2, Aldh7a1, Anxa1, Aox3, Ap2s1, Apob, Atp5mf, Atp5pd, Bbox1, Bhmt2, Calr, Cbs, Cct4, Cdc42, Ces1d, Cisd1, Copb1, mt-Co2, Crip2, Csad, Csnk2b, Cyb5a, Cyp2d3, Dad1, Dars1, Eef1d, Ehd1, Ezr, Fabp1, Fasn, Fn1, Gatd3a, Gcc2, Glud1, Glul, Gne, Got2, Gsta5, Gstp1, Haao, Hao2, Hnrnpc, Hsd11b1, Hsd17b4, Hsd17b6, Hsp90b1, Hspa4, Hspd1, Hyou1, Idh3a, Ilk, Ivd, Lamp2, Lap3, Ldha, Lipa, Lman1, Mat2b, Mdh2, Mep1a, Mgll, Myo1b, Naprt, Ndrg2, Ndufa9, Ndufs1, Nit2, Nsf, Nxpe4, Ola1, Otc, P4hb, Pc, Pck1, Pdia3, Pecr, Pgm1, Phb2, Phyh, Pip4k2c, Pklr, Pkm, Ppia, Ppib, Ppp1cb, Ppp2r1b, Prdx1, Prdx2, Prdx6, Psma6, Psmc1, Psmc2, Psmc5, Psmd1, Psmd2, Pter, Pura, Qprt, Rab6a, Rdh7, Rgn, Rida, Rpl13, Rpl14, Rpl21, Rpl24, Rpl27, Rpl5, Rpl6, Rplp0, Rps29, Rps3a, Rps8, Sdha, Sec31a, Sfxn1, Sult1c2a, Sult1e1, Tkfc, Tpmt, Tpp1, Tst, Tubb5, Tufm, Uggt1, Upb1, Uqcrc2, Vdac1, Wars1 (PMID 29273565)

Propiverine affects the localization of protein:
- Acox1, Dnajb1, Ehhadh, Hspa8, Pex3, Pex5, Pex7 (PMID 29273565)
- Cat, Dao (PMID 26961980)

Effects on cell and tissue processes:
- propiverine results in increased inclusion body assembly, in Kidney Tubules, Proximal, Epithelium, Intranuclear Space (PMID 29273565)
- propiverine results in increased inclusion body assembly, in Kidney Tubules, Proximal, Epithelium, Cytosol (PMID 29273565)
- propiverine results in decreased protein localization to peroxisome, in Kidney Tubules, Proximal, Epithelial Cells (PMID 26961980)
- [propiverine results in decreased protein localization to peroxisome] which affects the localization of CAT protein, in Kidney Tubules, Proximal, Epithelial Cells (PMID 26961980)
- [propiverine results in decreased protein localization to peroxisome] which affects the localization of DAO protein, in Kidney Tubules, Proximal, Epithelial Cells (PMID 26961980)
- propiverine affects protein transport, in Kidney (PMID 28451739)
